MNXR207086: reaction in the MetaNetX namespace

Reaction: 22:6 Cholesteryl ester + H2O = H(+) + (4Z,7Z,10Z,13Z,16Z,19Z)-docosahexaenoate + cholesterol
Mass and charge balanced.

The same reaction in each source database:
- VMH XOLEST226CEH: Water + Cholesteryl Docosahexanoate, Cholesterol-Ester (22:6, Delta 4,7,10,13,16,19) => h + cholesterol + cervonic acid, C22:6 n-3
